Organism: Homo sapiens
Assembly: Heterotetramer

Components:
1. SLC3A2 (Amino acid transporter heavy chain SLC3A2, UniProt P08195-1), 2 copies
2. SLC7A5 (Large neutral amino acids transporter small subunit 1, UniProt Q01650), 2 copies

Rhea reactions: RHEA:27950, RHEA:70947, RHEA:72807, RHEA:73011, RHEA:70943, RHEA:29703, RHEA:68572, RHEA:70939, RHEA:71823, RHEA:71811, RHEA:71819
Reactome: R-HSA-352221
PDB structures: 6IRT, 6IRS, 7DSK, 7DSL, 7DSN, 7DSQ
EMDB maps: EMD-9722, EMD-9721, EMD-30835, EMD-30837, EMD-30839, EMD-30841
Evidence: physical interaction evidence used in manual assertion (ECO:0000353); intact:EBI-21300370
References: PMID 30867591, PMID 33758168

Complex: LAT1-4F2 heteromeric amino acid transporter complex
Complex Portal accession: CPX-8185
Also called: SLC3A2-SLC7A5 complex; LAT1-CD98 complex; LAT1–4F2hc complex

L-type amino acid transporter which catalyses the transmembrane electroneutral antiport of large neutral amino acids, such as phenylalanine, tyrosine, leucine, histidine, methionine, tryptophan, valine, isoleucine and alanine, and also cysteine in a sodium- and pH-independent manner across the blood-brain barrier and placenta.

Properties: Heteromeric amino acid transporters comprise a heavy subunit (SLC3 family) and a light subunit, (SLC7 family) linked by a disulfide bridge. Heavy subunits are ancillary proteins required for trafficking the holotransporter to the plasma membrane, whereas the light subunits transport amino acids and confer substrate specificity to the heterodimer. Membrane transporters must undergo at least four different structural conformations for transport to occur: the outward open extracellular side, allowing the substrate to bind to the transporter; a closed conformation still facing the extracellular side (outward occluded); a closed conformation facing towards the intracellular side (inward occluded); and, finally, a conformation open towards the intracellular side (inward open) allowing the substrate to be released into the cytosol.

Gene Ontology: transmembrane transporter complex (GO:1902495); neutral L-amino acid transmembrane transporter activity (GO:0015175); amino acid import across plasma membrane (GO:0089718); transport across blood-brain barrier (GO:0150104)